EC 6.3.2.58: D-ornithine-citrate ligase (BRENDA)
MetaCyc pathways: staphyloferrin A biosynthesis

Cotton, J.L.; Tao, J.; Balibar, C.J. Identification and characterization of the Staphylococcus aureus gene cluster coding for staphyloferrin A (2009), Biochemistry, 48, 1025-1035 .
Organisms: Staphylococcus aureus, Staphylococcus aureus RN4220
Natural substrates and products: ATP + D-ornithine + citrate -> AMP + diphosphate + N5-[(S)-citryl]-D-ornithine [Staphylococcus aureus, Staphylococcus aureus RN4220]
Cofactors: ATP [Staphylococcus aureus]
Subunits: x * 76100, calculated from amino acid sequence [Staphylococcus aureus]
Cloning: expressed in Escherichia coli BL21(DE3) cells [Staphylococcus aureus]
Purification: TALON metal affinity resin column chromatography [Staphylococcus aureus]
Names used: sfnaD [Staphylococcus aureus]